Possible Homo sapiens genes, matched automatically to the figure's text: TIRAP, MYD88, SYK, TRAF6, CARD9, IK, TRAF3, IRF3

Caption: Toll-like receptor (TLR), nucleotide-binding oligomerization domain (NOD)-like receptor (NLR), and retinoic acid-inducible gene (RIG-I)-like receptor (RLR) signaling. TLR1 or TLR2 or TLR6 recognizes lipoproteins, TLR3 recognizes dsRNA, TLR4 recognizes bacterial lipopolysaccharide (LPS), TLR5 recognizes bacterial flagellin, TLR7/8 mediates recognition of ssRNA. TLR9 acts as a DNA sensor and recognizes CpG DNA of bacteria and viruses. The NLR proteins NOD1 and NOD2 are cytosolic pattern recognition receptors (PRRs). NOD1 senses intracellular meso-diaminopimelic acid (DAP), whereas NOD2 recognizes muramyl dipeptide (MDP). C-type lectin receptor (CLR) signaling senses carbohydrate recognition domains (CRDs), or structurally similar C-type lectin-like domains (CTLDs). The RLR pathway is involved in the recognition of viral dsRNA. TLR, NLR, CLR, and RLR signaling causes activation of NF-κB, leading to the production of proinflammatory cytokines and the stimulation of immune responses.
Paper: Role of innate immunity in the pathogenesis of otitis media. Rahul Mittal, et al. Int J Infect Dis. ;0:259-267. PMC4310697, F4
Pathway figure: Toll-like receptor (TLR), nucleotide-binding oligomerization domain (NOD)-like receptor (NLR), and retinoic acid-inducible gene (RIG-I)-like receptor (RLR) signaling
